Organism: Escherichia coli O45:K1 (strain S88 / ExPEC)

Sub-pathway: (R)-pantoate from 3-methyl-2-oxobutanoate
Step 1 of 2: 3-methyl-2-oxobutanoate hydroxymethyltransferase, gene panB (ECS88_0144), UniProt B7MBB7, EC 2.1.2.11
  (6R)-5,10-methylene-5,6,7,8-tetrahydrofolate + 3-methyl-2-oxobutanoate + H2O = 2-dehydropantoate + (6S)-5,6,7,8-tetrahydrofolate [RHEA:11824]
  Cofactors: Mg(2+)
  Location: Cytoplasm
  Evidence for the pathway: by sequence model

Sub-pathway: beta-alanine from L-aspartate
Step 1 of 1: Aspartate 1-decarboxylase, gene panD (ECS88_0141), UniProt B7MBB4, EC 4.1.1.11
  L-aspartate + H(+) = beta-alanine + CO2 [RHEA:19497]
  Cofactors: pyruvate
  Location: Cytoplasm
  Evidence for the pathway: by sequence model

Sub-pathway: (R)-pantothenate from (R)-pantoate and beta-alanine
Step 1 of 1: Pantothenate synthetase, gene panC (ECS88_0143), UniProt B7MBB6, EC 6.3.2.1
  (R)-pantoate + beta-alanine + ATP = (R)-pantothenate + AMP + diphosphate + H(+) [RHEA:10912]
  Location: Cytoplasm
  Function: Catalyzes the condensation of pantoate with beta-alanine in an ATP-dependent reaction via a pantoyl-adenylate intermediate.
  Evidence for the pathway: by sequence model

Pathway: (R)-pantothenate biosynthesis (cofactor biosynthesis) in Escherichia coli O45:K1 (strain S88 / ExPEC).
